Reaction class: C1c-C4a:N1c-*:C1b+O1a-C1b+O4a
KEGG reaction class RC02534 (atom-type changes at the reaction centre, the different atoms and the matched atoms)

Substrate-product pairs:
- 4-Hydroxy-4-(methylnitrosoamino)-1-(3-pyridinyl)-1-butanone / 4-Oxo-1-(3-pyridyl)-1-butanone

Reactions:
- 4-Hydroxy-4-(methylnitrosoamino)-1-(3-pyridinyl)-1-butanone <=> 4-Oxo-1-(3-pyridyl)-1-butanone + N-Nitrosomethanamine (R09433)
